Aconitic Acid
Sus scrofa, Comparative Toxicogenomics Database, MeSH D000156

Effects on cell and tissue processes:
- [deoxynivalenol affects tricarboxylic acid cycle] which results in increased abundance of Aconitic Acid, in Intestinal Mucosa, Cell Line (PMID 35307453)
